MNXR181227: alcohol dehydrogenase [NAD(P)+]

Reaction: NADH + Phellandral = neoisomenthol + NAD(+)
Not balanced or not checked.
Compounds:
- NADH (MNXM10; chebi:57945), C21H27N7O14P2, charge -2, SMILES NC(=O)C1=CN([C@@H]2O[C@H](COP(=O)([O-])OP(=O)([O-])OC[C@H]3O[C@@H](N4C=NC5=C4N=CN=C5N)[C@H](O)[C@@H]3O)[C@@H](O)[C@H]2O)C=CC1
- Phellandral (MNXM74856; chebi:167401), C10H16O, charge 0, SMILES CC(C)C1CC=C(C=O)CC1
- neoisomenthol (MNXM12445; chebi:18451), C10H20O, charge 0, SMILES CC(C)[C@H]1CC[C@@H](C)C[C@H]1O
- NAD(+) (MNXM8; chebi:57540), C21H26N7O14P2, charge -1, SMILES NC(=O)C1=CC=C[N+]([C@@H]2O[C@H](COP(=O)([O-])OP(=O)([O-])OC[C@H]3O[C@@H](N4C=NC5=C4N=CN=C5N)[C@H](O)[C@@H]3O)[C@@H](O)[C@H]2O)=C1
EC numbers: 1.1.1.71 (alcohol dehydrogenase [NAD(P)(+)])

The same reaction in each source database:
- ModelSEED rxn35891 (alcohol dehydrogenase [NAD(P)+]; ALCOHOL-DEHYDROGENASE-NADP+-RXN.c.metaexp.CPD-12467_CPD-4945_NAD_NADH; alcohol dehydrogenase [NAD(P)]; alcohol:NAD(P)+ oxidoreductase; aldehyde reductase (NADPH/NADH); retinal reductase): NAD + (+)-neoisomenthol = NADH + 3 H+ + 4-isopropylcyclohexenecarbaldehyde
